Reaction: CMP + H(+) + dUDP = cytidine + dUTP
Mass and charge balanced.
Compounds:
- CMP (MNXM1103302; chebi:60377), C9H12N3O8P, charge -2, SMILES NC1=NC(=O)N([C@@H]2O[C@H](COP(=O)([O-])[O-])[C@@H](O)[C@H]2O)C=C1
- H(+) (MNXM1; mnx:PROTON), H, charge 1, SMILES [H+]
- dUDP (MNXM572; chebi:60471), C9H11N2O11P2, charge -3, SMILES O=C1C=CN([C@H]2C[C@H](O)[C@@H](COP(=O)([O-])OP(=O)([O-])[O-])O2)C(=O)N1
- cytidine (MNXM1363925; chebi:17562), C9H13N3O5, charge 0, SMILES NC1=NC(=O)N([C@@H]2O[C@H](CO)[C@@H](O)[C@H]2O)C=C1
- dUTP (MNXM452; chebi:61555), C9H11N2O14P3, charge -4, SMILES O=C1C=CN([C@H]2C[C@H](O)[C@@H](COP(=O)([O-])OP(=O)([O-])OP(=O)([O-])[O-])O2)C(=O)N1

The same reaction in each source database:
- BiGG: CMP C9H12N3O8P + DUDP C9H11N2O11P2 = Cytidine + DUTP C9H11N2O14P3
- BiGG: CMP C9H12N3O8P + DUDP C9H11N2O11P2 + H+ = Cytidine + DUTP C9H11N2O14P3
- ModelSEED: dUTP + Cytidine = CMP + H+ + dUDP
- VMH: dUTP + Cytidine => h + CMP + dUDP
- VMH: Cytidine + dUTP => h + CMP + dUDP

Names: DUTP cytidine 5'-phosphotransferase; DUTP:cytidine 5'-phosphotransferase; dUTP:cytidine 5'-phosphotransferase; R02372; uridine/cytidine kinase
EC numbers: 2.7.1.48 (uridine/cytidine kinase)
Source identifiers: BiGG DUCYTP, BiGG DUTCP, ModelSEED rxn01706, VMH URIK11, VMH r0531
MetaNetX MNXR190952
